One subsystem of iSFxv_1172, a genome-scale metabolic model of Shigella flexneri 2002017: 12 reactions and 20 genes.

1. Fumarate reductase
   Fumarate + Menaquinol 8 => Menaquinone 8 + Succinate  (cytosol)
   Genes: frdD and frdC and frdB and frdA

2. Succinyl-CoA synthetase (ADP-forming), EC 6.2.1.5
   ATP + CoA + Succinate <=> ADP + Phosphate + Succinyl-CoA  (cytosol)
   Genes: sucC and sucD

3. Fumarate reductase, EC 1.3.99.1
   2-Demethylmenaquinol 8 + Fumarate => 2-Demethylmenaquinone 8 + Succinate  (cytosol)
   Genes: frdD and frdC and frdB and frdA

4. Fumarase, EC 4.2.1.2
   Fumarate + H2O <=> L-Malate  (cytosol)
   Genes: fumA or fumC

5. Malate dehydrogenase, EC 1.1.1.37, 1.1.1.299
   L-Malate + NAD+ <=> H+ + NADH + Oxaloacetate  (cytosol)
   Genes: mdh

6. Citrate synthase, EC 2.3.3.16, 2.3.3.1, 2.3.3.3
   Acetyl-CoA + H2O + Oxaloacetate => Citrate + CoA + H+  (cytosol)
   Genes: gltA

7. Aconitase (half-reaction A, Citrate hydro-lyase), EC 4.2.1.3
   Citrate <=> Cis-Aconitate + H2O  (cytosol)
   Genes: acnB or acnA

8. Aconitase (half-reaction B, Isocitrate hydro-lyase), EC 4.2.1.3
   Cis-Aconitate + H2O <=> Isocitrate  (cytosol)
   Genes: acnB or acnA

9. Isocitrate dehydrogenase (NADP), EC 1.1.1.42
   Isocitrate + NADP+ <=> 2-Oxoglutarate + CO2 + NADPH  (cytosol)
   Genes: icd

10. 2-Oxogluterate dehydrogenase, EC 1.2.1.52, 2.3.1.61, 1.8.1.4, 1.2.4.2
   2-Oxoglutarate + CoA + NAD+ => CO2 + NADH + Succinyl-CoA  (cytosol)
   Genes: lpd and sucA and sucB

11. Citrate lyase, EC 4.1.3.6
   Citrate => Acetate + Oxaloacetate  (cytosol)
   Genes: (citF and citE and citD) and citX

12. Malate oxidase, EC 1.1.5.4
   L-Malate + O2 <=> Hydrogen peroxide + Oxaloacetate  (cytosol)

Subsystem: Citric Acid Cycle